L-histidine biosynthesis in Carboxydothermus hydrogenoformans (strain ATCC BAA-161 / DSM 6008 / Z-2901)

Class: Amino-acid biosynthesis

Sub-pathway: L-histidine from 5-phospho-alpha-D-ribose 1-diphosphate
Step 1 of 9: ATP phosphoribosyltransferase, gene hisG (CHY_1084), UniProt Q3AD54, EC 2.4.2.17
  1-(5-phospho-beta-D-ribosyl)-ATP + diphosphate = 5-phospho-alpha-D-ribose 1-diphosphate + ATP [RHEA:18473]
  Location: Cytoplasm
  Evidence for the pathway: by sequence model
Step 1 of 9: ATP phosphoribosyltransferase regulatory subunit, gene hisZ (CHY_1083), UniProt Q3AD55
  Location: Cytoplasm
  Function: Required for the first step of histidine biosynthesis. May allow the feedback regulation of ATP phosphoribosyltransferase activity by histidine.
  Evidence for the pathway: by sequence model
Step 4 of 9: 1-(5-phosphoribosyl)-5-[(5-phosphoribosylamino)methylideneamino] imidazole-4-carboxamide isomerase, gene hisA (CHY_1089), UniProt Q3AD49, EC 5.3.1.16
  1-(5-phospho-beta-D-ribosyl)-5-[(5-phospho-beta-D-ribosylamino)methylideneamino]imidazole-4-carboxamide = 5-[(5-phospho-1-deoxy-D-ribulos-1-ylimino)methylamino]-1-(5-phospho-beta-D-ribosyl)imidazole-4-carboxamide [RHEA:15469]
  Location: Cytoplasm
  Evidence for the pathway: by sequence model
Step 5 of 9: Imidazole glycerol phosphate synthase subunit HisF, gene hisF (CHY_1090), UniProt Q3AD48, EC 4.3.2.10
  5-[(5-phospho-1-deoxy-D-ribulos-1-ylimino)methylamino]-1-(5-phospho-beta-D-ribosyl)imidazole-4-carboxamide + L-glutamine = D-erythro-1-(imidazol-4-yl)glycerol 3-phosphate + 5-amino-1-(5-phospho-beta-D-ribosyl)imidazole-4-carboxamide + L-glutamate + H(+) [RHEA:24793]
  Location: Cytoplasm
  Evidence for the pathway: by sequence model
Step 5 of 9: Imidazole glycerol phosphate synthase subunit HisH, gene hisH (CHY_1088), UniProt Q3AD50, EC 4.3.2.10, 3.5.1.2
  5-[(5-phospho-1-deoxy-D-ribulos-1-ylimino)methylamino]-1-(5-phospho-beta-D-ribosyl)imidazole-4-carboxamide + L-glutamine = D-erythro-1-(imidazol-4-yl)glycerol 3-phosphate + 5-amino-1-(5-phospho-beta-D-ribosyl)imidazole-4-carboxamide + L-glutamate + H(+) [RHEA:24793]
  L-glutamine + H2O = L-glutamate + NH4(+) [RHEA:15889]
  Location: Cytoplasm
  Evidence for the pathway: by sequence model
Step 6 of 9: Imidazoleglycerol-phosphate dehydratase, gene hisB (CHY_1087), UniProt Q3AD51, EC 4.2.1.19
  D-erythro-1-(imidazol-4-yl)glycerol 3-phosphate = 3-(imidazol-4-yl)-2-oxopropyl phosphate + H2O [RHEA:11040]
  Location: Cytoplasm
  Evidence for the pathway: by sequence model
Step 7 of 9: Histidinol-phosphate aminotransferase 1, gene hisC1 (CHY_1086), UniProt Q3AD52, EC 2.6.1.9
  L-histidinol phosphate + 2-oxoglutarate = 3-(imidazol-4-yl)-2-oxopropyl phosphate + L-glutamate [RHEA:23744]
  Cofactors: pyridoxal 5'-phosphate
  Evidence for the pathway: by sequence model
Step 7 of 9: Histidinol-phosphate aminotransferase 2, gene hisC2 (CHY_1929), UniProt Q3AAT6, EC 2.6.1.9
  L-histidinol phosphate + 2-oxoglutarate = 3-(imidazol-4-yl)-2-oxopropyl phosphate + L-glutamate [RHEA:23744]
  Cofactors: pyridoxal 5'-phosphate
  Evidence for the pathway: by sequence model
Step 9 of 9: Histidinol dehydrogenase, gene hisD (CHY_1085), UniProt Q3AD53, EC 1.1.1.23
  L-histidinol + 2 NAD(+) + H2O = L-histidine + 2 NADH + 3 H(+) [RHEA:20641]
  Cofactors: Zn(2+)
  Evidence for the pathway: by sequence model
